Contextual determinants of extrafollicular and germinal-centre B cell pathways
Germinal-centre and extrafollicular B cell pathways in systemic lupus erythematosus. Danni Yi-Dan Zhu, et al. Nat Rev Rheumatol. 2026 May;22(5). PMC13217407, F2

In an autoimmune environment, naive autoreactive B cells are activated through recognition of self-antigens via the B cell receptor (BCR) and by sensing TLR agonists, together with exposure to inflammatory cytokines such as interferons. The activated B cells can follow distinct pathways, shaped by antigen availability and the nature of T cell help. Top: in the extrafollicular response, which is rapid and often driven by abundant antigen together with bystander T cell support, activated naive B cells differentiate into double-negative (DN) B cells (IgD−CD27−) and subsequently into plasma cells. Bottom: in the germinal-centre pathway, strong and sustained cognate interactions with T cells drive affinity maturation clonal diversification and epitope spreading, culminating in the generation of self-reactive plasma cells. Both pathways also generate memory B cells and sustain disease through the production of pathogenic autoantibodies. TCR, T cell receptor; TFH cells, T follicular helper cells; TH cells, T helper cells

Candidate Homo sapiens genes, from OCR of the figure and alias matching: BCR, FH, CD40
